5-phospho-alpha-D-ribose 1-diphosphate biosynthesis in Escherichia coli (strain K12)

Class: Metabolic intermediate biosynthesis

Sub-pathway: 5-phospho-alpha-D-ribose 1-diphosphate from D-ribose 5-phosphate (route I)
Step 1 of 1: Ribose-phosphate pyrophosphokinase, gene prs (b1207), UniProt P0A717, EC 2.7.6.1
  D-ribose 5-phosphate + ATP = 5-phospho-alpha-D-ribose 1-diphosphate + AMP + H(+) [RHEA:15609] PMID:2542328, PMID:3009477, PMID:6290219, PMID:8679571, PMID:10954724, PMID:7657655, PMID:9125530
  Cofactors: Mg(2+)
  Regulation: Activated by inorganic phosphate (PubMed:10954724, PubMed:3009477). In addition to form a complex with ATP, Mg(2+) also acts as a cofactor (PubMed:9125530). Strongly inhibited by ADP through competitive binding at the activation site and at a specific allosteric site (PubMed:3009477, PubMed:6290219, PubMed:9125530). Competitively inhibited by Ca(2+) and ribose 1,5-bisphosphate (Rib-1,5-P2) (PubMed:2542328, PubMed:9125530). Less strongly inhibited by AMP, alpha,beta-methylene ATP (mATP), (2',3'-dialdehyde)-ATP (oATP) and 1-alpha,2-alpha,3-alpha-trihydroxy-4-beta-cyclopentanemethanol 5-phosphate (cRib-5-P) (PubMed:2542328, PubMed:7657655, PubMed:9125530).
  Location: Cytoplasm
  Evidence for the pathway: curator inference (PMID:8679571)

Sub-pathway: 5-phospho-alpha-D-ribose 1-diphosphate from D-ribose 5-phosphate (route II)
Step 3 of 3: Ribose 1,5-bisphosphate phosphokinase PhnN, gene phnN (b4094), UniProt P16690, EC 2.7.4.23
  alpha-D-ribose 1,5-bisphosphate + ATP = 5-phospho-alpha-D-ribose 1-diphosphate + ADP [RHEA:20109] PMID:12700258
  Function: Catalyzes the phosphorylation of ribose 1,5-bisphosphate to 5-phospho-D-ribosyl alpha-1-diphosphate (PRPP). Accepts ATP but not GTP as a phosphoryl donor, and uses ribose 1,5-bisphosphate but not ribose, ribose 1-phosphate, or ribose 5-phosphate as a phosphoryl acceptor.
